MNXR193887: reaction in the MetaNetX namespace

Reaction: [dihydroxy(sulfanylidene)-lambda5-arsanyl]sulfanide (MNXM1132892) + hydrogen sulfide (MNXM1366460) = [hydroxy(sulfanidyl)sulfanylidene-lambda5-arsanyl]sulfanide (MNXM1132893) + H2O (WATER)
Mass and charge balanced.

The same reaction in each source database:
- MetaCyc RXN-22405: [dihydroxy(sulfanylidene)-lambda5-arsanyl]sulfanide + hydrogen sulfide => [hydroxy(sulfanidyl)sulfanylidene-lambda5-arsanyl]sulfanide + H2O + H+
